Canalicular multispecific organic anion transporter 2 (ABCC3, UniProt O15438)

Organism: Homo sapiens

Function
May act as an inducible transporter in the biliary and intestinal excretion of organic anions. Acts as an alternative route for the export of bile acids and glucuronides from cholestatic hepatocytes

Transport
Etoposide: Liver => Nucleus; transporter in Cell Membrane
Etoposide [Liver, Cytoplasm] + Water [Liver, Cytoplasm] + Adenosine triphosphate [Liver, Cytoplasm] => Etoposide [Extracellular Space] + Phosphate [Liver, Cytoplasm] + Adenosine diphosphate [Liver, Cytoplasm]; enzyme in Liver, Hepatocyte, Cell Membrane